Simplified representation of the regulation of actin cytoskeleton pathway and differentially regulated genes
Overcoming inherent resistance to histone deacetylase inhibitors in multiple myeloma cells by targeting pathways integral to the actin cytoskeleton. S Mithraprabhu, et al. Cell Death Dis. 2014 Mar;5(3):e1134. PMC3973216, F4

Simplified representation of the regulation of actin cytoskeleton pathway and differentially regulated genes. Regulation of actin cytoskeleton encompasses signaling to the cytoskeleton through GPCRs, ITGs and growth factor (GF) – RTKs, leading to diverse cell functions including changes in cell motility, proliferation and survival., , , GPCR signaling is activated by a number of external stimuli and signals through heterotrimeric G-proteins, which in turn stimulates a variety of downstream signaling pathways including MAPK, PI3K, FAK and Rho family of GTPases (Rho, Rac and cell division cycle 42 – CDC42) and downstream protein kinase effectors including p21-activated kinase (PAK)., Within the 35-gene signature, F2R and OPN3, both GPCR proteins, were dysregulated. Regulators of G-protein signaling (RGS) are multifunctional signaling proteins that directly bind to activated G-proteins and are integral for modulation of the GPCR signaling process. RGS12, a RGS protein, is upregulated in the resistant cell lines. RTKs are high-affinity cell surface receptors for GF and are key regulators of normal cellular processes and progression of many types of cancers. Predominant signaling pathway that mediates signals from RTK-GF is the MAPK pathway. FAK and PI3K pathways are also known to have important roles in signal transduction. FGF9, a GF, is upregulated in the resistant cell lines. ITGs are a family of cell-surface-adhesion receptors that transmit signals to the cell to determine migration, survival, differentiation and motility in context with the GPCR and RTK-GF signaling. One of the first integrin signaling molecules to be activated is FAK, which in turn activates other signaling pathways. Signaling initiated by GPCR, RTK-GF or ITGs results in remodeling of the actin cytoskeleton and KIF4A, upregulated in resistant cell lines, is a known actin cytoskeleton protein. Genes upregulated in the resistant cell lines are shown in red, whereas downregulated genes are shown in blue

Automatic matches of the figure's words to Homo sapiens gene names (unchecked): FGF9, F2R, OPN3, RGS12, PI3, CDC42, ELF3, KIF4A
